Proposed model for RhoA signaling to the c-jun promoter
Regulation of gene expression by the small GTPase Rho through the ERK6 (p38γ) MAP kinase pathway. Maria Julia Marinissen, et al. Genes Dev. 2001 Mar 1;15(5):535-553. PMC312639, Figure 9

Proposed model for RhoA signaling to the c-jun promoter. Activated RhoA can initiate a signaling pathway inducing ERK6, which in turn activates MEF2A and ATF2 transcription factors bound to the jAP1 and MEF2 sites on the c-jun promoter, thereby enhancing c-jun expression. Available data suggest that Rho A, PKN, MKK3/MKK6, and ERK6 (p38γ) are components of a novel signal transduction pathway involved in the regulation of gene expression and cellular transformation. Parallel pathways are depicted and described in the text. Unknown molecules are indicated by question marks.

Possible Homo sapiens genes, matched automatically to the figure's text: CDC42, RHOA, RHO
